Reaction: H2O + D-Mannitol 1-phosphate <-> Phosphate + D-Mannitol (SABIO-RK)
Pathways: Fructose and mannose metabolism; Metabolic pathways
KEGG Reaction: R02167
MetaNetX Reaction: MNXR107343
Rhea Reaction: 19538
MetaCyc Reaction: MANNITOL-1-PHOSPHATASE-RXN

Streptococcus bovis: mannitol-1-phosphatase (EC 3.1.3.22). Source: Properties of two sugar phosphate phosphatases from Streptococcus bovis and their potential involvement in inducer expulsion (PMID 7592500).
  D-Mannitol 1-phosphate + H2O => Phosphate + D-Mannitol; activated by HPr S46D; rate law Michaelis-Menten; pH 7, 40 °C; Km(HPr S46D) 9e-06 M, concentration(D-Mannitol 1-phosphate) 0.02 M, concentration(HPr S46D) 0 to 0.0001 M, Vmax 4.333e-05 ± 9.667e-06 mol s^-1 g^-1
  H2O + D-Mannitol 1-phosphate => D-Mannitol + Phosphate